Reaction: hexadecanoyl-CoA (MNXM1106160) + 1,2-Diacyl-sn-glycerol (1-(9Z)-octadecenoyl,2-(11Z)-octadecenoyl, 18:1(9Z)/18:1(11Z)) (MNXM145573) = CoA (MNXM727276) + Triacylglycerol (18:1(9Z)/18:1(11Z)/16:0) (MNXM728647)
Not balanced or not checked.

The same reaction in each source database:
- BiGG: Coenzyme A + Triacylglycerol (18:1(9Z)/18:1(11Z)/16:0) = Palmitoyl-CoA (n-C16:0CoA) + 1,2-Diacyl-sn-glycerol (1-(9Z)-octadecenoyl,2-(11Z)-octadecenoyl, 18:1(9Z)/18:1(11Z))

Names: Acyl-CoA: diacylglycerol acyltransferase (16:0)

Source identifiers: BiGG ACOADAGAT1819Z18111Z160
MetaNetX MNXR95350
